Organism: Homo sapiens
Source: CORUM
Purification: anti tag coimmunoprecipitation
Reference: PMID 10220405

Subunits (3):
- HDAC1 (histone deacetylase 1): Histone deacetylase 1
- BRCA1 (BRCA1 DNA repair associated): Breast cancer type 1 susceptibility protein
- HDAC2 (histone deacetylase 2): Histone deacetylase 2

Complex: BRCA1-HDAC1-HDAC2 complex
BRCA1 interacts with components of the histone deacetylase complex, and therefore may explain the involvement of BRCA1 in multiple processes such as transcription, DNA repair, and recombination. BRCA1 associates with HDAC1 and HDAC2 via the BRCT domain.
Functions: nucleus; DNA repair; protein deacetylation
Disease: BRCA1 is involved in breast cancer.
